Curated chemical-gene interactions, Comparative Toxicogenomics Database (part 3 of 3)
Organism: Mus musculus

- [monoethyl phthalate co-treated with mono-(2-ethylhexyl)phthalate co-treated with monobutyl phthalate co-treated with monoisononylphthalate co-treated with mono-isobutyl phthalate co-treated with the compound] affects the expression of RGCC mRNA (PMID 39752319)
- [monoethyl phthalate co-treated with mono-(2-ethylhexyl)phthalate co-treated with monobutyl phthalate co-treated with monoisononylphthalate co-treated with mono-isobutyl phthalate co-treated with the compound] affects the expression of RGS2 mRNA (PMID 39752319)
- [monoethyl phthalate co-treated with mono-(2-ethylhexyl)phthalate co-treated with monobutyl phthalate co-treated with monoisononylphthalate co-treated with mono-isobutyl phthalate co-treated with the compound] affects the expression of RND2 mRNA (PMID 39752319)
- [monoethyl phthalate co-treated with mono-(2-ethylhexyl)phthalate co-treated with monobutyl phthalate co-treated with monoisononylphthalate co-treated with mono-isobutyl phthalate co-treated with the compound] affects the expression of ROBO1 mRNA (PMID 39752319)
- [monoethyl phthalate co-treated with mono-(2-ethylhexyl)phthalate co-treated with monobutyl phthalate co-treated with monoisononylphthalate co-treated with mono-isobutyl phthalate co-treated with the compound] affects the expression of ROBO2 mRNA (PMID 39752319)
- [monoethyl phthalate co-treated with mono-(2-ethylhexyl)phthalate co-treated with monobutyl phthalate co-treated with monoisononylphthalate co-treated with mono-isobutyl phthalate co-treated with the compound] affects the expression of RPL18A mRNA (PMID 39752319)
- [monoethyl phthalate co-treated with mono-(2-ethylhexyl)phthalate co-treated with monobutyl phthalate co-treated with monoisononylphthalate co-treated with mono-isobutyl phthalate co-treated with the compound] affects the expression of RPL23A mRNA (PMID 39752319)
- [monoethyl phthalate co-treated with mono-(2-ethylhexyl)phthalate co-treated with monobutyl phthalate co-treated with monoisononylphthalate co-treated with mono-isobutyl phthalate co-treated with the compound] affects the expression of RPL7 mRNA (PMID 39752319)
- [monoethyl phthalate co-treated with mono-(2-ethylhexyl)phthalate co-treated with monobutyl phthalate co-treated with monoisononylphthalate co-treated with mono-isobutyl phthalate co-treated with the compound] affects the expression of RPLP0 mRNA (PMID 39752319)
- [monoethyl phthalate co-treated with mono-(2-ethylhexyl)phthalate co-treated with monobutyl phthalate co-treated with monoisononylphthalate co-treated with mono-isobutyl phthalate co-treated with the compound] affects the expression of RPS19 mRNA (PMID 39752319)
- [monoethyl phthalate co-treated with mono-(2-ethylhexyl)phthalate co-treated with monobutyl phthalate co-treated with monoisononylphthalate co-treated with mono-isobutyl phthalate co-treated with the compound] affects the expression of RPS20 mRNA (PMID 39752319)
- [monoethyl phthalate co-treated with mono-(2-ethylhexyl)phthalate co-treated with monobutyl phthalate co-treated with monoisononylphthalate co-treated with mono-isobutyl phthalate co-treated with the compound] affects the expression of S100B mRNA (PMID 39752319)
- [monoethyl phthalate co-treated with mono-(2-ethylhexyl)phthalate co-treated with monobutyl phthalate co-treated with monoisononylphthalate co-treated with mono-isobutyl phthalate co-treated with the compound] affects the expression of SASS6 mRNA (PMID 39752319)
- [monoethyl phthalate co-treated with mono-(2-ethylhexyl)phthalate co-treated with monobutyl phthalate co-treated with monoisononylphthalate co-treated with mono-isobutyl phthalate co-treated with the compound] affects the expression of SEC61B mRNA (PMID 39752319)
- [monoethyl phthalate co-treated with mono-(2-ethylhexyl)phthalate co-treated with monobutyl phthalate co-treated with monoisononylphthalate co-treated with mono-isobutyl phthalate co-treated with the compound] affects the expression of SEC61G mRNA (PMID 39752319)
- [monoethyl phthalate co-treated with mono-(2-ethylhexyl)phthalate co-treated with monobutyl phthalate co-treated with monoisononylphthalate co-treated with mono-isobutyl phthalate co-treated with the compound] affects the expression of SEMA3D mRNA (PMID 39752319)
- [monoethyl phthalate co-treated with mono-(2-ethylhexyl)phthalate co-treated with monobutyl phthalate co-treated with monoisononylphthalate co-treated with mono-isobutyl phthalate co-treated with the compound] affects the expression of SEMA3G mRNA (PMID 39752319)
- [monoethyl phthalate co-treated with mono-(2-ethylhexyl)phthalate co-treated with monobutyl phthalate co-treated with monoisononylphthalate co-treated with mono-isobutyl phthalate co-treated with the compound] affects the expression of SERPINE2 mRNA (PMID 39752319)
- [monoethyl phthalate co-treated with mono-(2-ethylhexyl)phthalate co-treated with monobutyl phthalate co-treated with monoisononylphthalate co-treated with mono-isobutyl phthalate co-treated with the compound] affects the expression of SESN3 mRNA (PMID 39752319)
- [monoethyl phthalate co-treated with mono-(2-ethylhexyl)phthalate co-treated with monobutyl phthalate co-treated with monoisononylphthalate co-treated with mono-isobutyl phthalate co-treated with the compound] affects the expression of SGO1 mRNA (PMID 39752319)
- [monoethyl phthalate co-treated with mono-(2-ethylhexyl)phthalate co-treated with monobutyl phthalate co-treated with monoisononylphthalate co-treated with mono-isobutyl phthalate co-treated with the compound] affects the expression of SGO2A mRNA (PMID 39752319)
- [monoethyl phthalate co-treated with mono-(2-ethylhexyl)phthalate co-treated with monobutyl phthalate co-treated with monoisononylphthalate co-treated with mono-isobutyl phthalate co-treated with the compound] affects the expression of SH3BGR mRNA (PMID 39752319)
- [monoethyl phthalate co-treated with mono-(2-ethylhexyl)phthalate co-treated with monobutyl phthalate co-treated with monoisononylphthalate co-treated with mono-isobutyl phthalate co-treated with the compound] affects the expression of SH3BP5 mRNA (PMID 39752319)
- [monoethyl phthalate co-treated with mono-(2-ethylhexyl)phthalate co-treated with mono-isobutyl phthalate co-treated with monoisononylphthalate co-treated with the compound] results in decreased expression of SKP2 mRNA (PMID 31884101)
- [monoethyl phthalate co-treated with mono-(2-ethylhexyl)phthalate co-treated with monobutyl phthalate co-treated with monoisononylphthalate co-treated with mono-isobutyl phthalate co-treated with the compound] affects the expression of SLC12A7 mRNA (PMID 39752319)
- [monoethyl phthalate co-treated with mono-(2-ethylhexyl)phthalate co-treated with monobutyl phthalate co-treated with monoisononylphthalate co-treated with mono-isobutyl phthalate co-treated with the compound] affects the expression of SLC30A4 mRNA (PMID 39752319)
- [monoethyl phthalate co-treated with mono-(2-ethylhexyl)phthalate co-treated with monobutyl phthalate co-treated with monoisononylphthalate co-treated with mono-isobutyl phthalate co-treated with the compound] affects the expression of SLC38A5 mRNA (PMID 39752319)
- [monoethyl phthalate co-treated with mono-(2-ethylhexyl)phthalate co-treated with monobutyl phthalate co-treated with monoisononylphthalate co-treated with mono-isobutyl phthalate co-treated with the compound] affects the expression of SLC5A4B mRNA (PMID 39752319)
- [monoethyl phthalate co-treated with mono-(2-ethylhexyl)phthalate co-treated with monobutyl phthalate co-treated with monoisononylphthalate co-treated with mono-isobutyl phthalate co-treated with the compound] affects the expression of SLC6A6 mRNA (PMID 39752319)
- [monoethyl phthalate co-treated with mono-(2-ethylhexyl)phthalate co-treated with monobutyl phthalate co-treated with monoisononylphthalate co-treated with mono-isobutyl phthalate co-treated with the compound] affects the expression of SLC7A8 mRNA (PMID 39752319)
- [monoethyl phthalate co-treated with mono-(2-ethylhexyl)phthalate co-treated with monobutyl phthalate co-treated with monoisononylphthalate co-treated with mono-isobutyl phthalate co-treated with the compound] affects the expression of SMOC2 mRNA (PMID 39752319)
- [monoethyl phthalate co-treated with mono-(2-ethylhexyl)phthalate co-treated with monobutyl phthalate co-treated with monoisononylphthalate co-treated with mono-isobutyl phthalate co-treated with the compound] affects the expression of SOBP mRNA (PMID 39752319)
- [monoethyl phthalate co-treated with mono-(2-ethylhexyl)phthalate co-treated with monobutyl phthalate co-treated with monoisononylphthalate co-treated with mono-isobutyl phthalate co-treated with the compound] affects the expression of SOX4 mRNA (PMID 39752319)
- [monobutyl phthalate co-treated with the compound co-treated with mono-(2-ethylhexyl)phthalate co-treated with monoisononylphthalate] results in increased expression of SOX9 mRNA (PMID 31015488)
- [monoethyl phthalate co-treated with mono-(2-ethylhexyl)phthalate co-treated with monobutyl phthalate co-treated with monoisononylphthalate co-treated with mono-isobutyl phthalate co-treated with the compound] affects the expression of SPC25 mRNA (PMID 39752319)
- [monoethyl phthalate co-treated with mono-(2-ethylhexyl)phthalate co-treated with monobutyl phthalate co-treated with monoisononylphthalate co-treated with mono-isobutyl phthalate co-treated with the compound] affects the expression of SRGAP3 mRNA (PMID 39752319)
- [monoethyl phthalate co-treated with mono-(2-ethylhexyl)phthalate co-treated with monobutyl phthalate co-treated with monoisononylphthalate co-treated with mono-isobutyl phthalate co-treated with the compound] affects the expression of SRSF5 mRNA (PMID 39752319)
- [monoethyl phthalate co-treated with mono-(2-ethylhexyl)phthalate co-treated with monobutyl phthalate co-treated with monoisononylphthalate co-treated with mono-isobutyl phthalate co-treated with the compound] affects the expression of SRSF6 mRNA (PMID 39752319)
- [monoethyl phthalate co-treated with mono-(2-ethylhexyl)phthalate co-treated with monobutyl phthalate co-treated with monoisononylphthalate co-treated with mono-isobutyl phthalate co-treated with the compound] affects the expression of SSBP3 mRNA (PMID 39752319)
- Colforsin inhibits the reaction [[monobutyl phthalate co-treated with the compound co-treated with mono-(2-ethylhexyl)phthalate co-treated with monoisononylphthalate] results in decreased expression of STAR mRNA] (PMID 31015488)
- [monobutyl phthalate co-treated with the compound co-treated with mono-(2-ethylhexyl)phthalate co-treated with monoisononylphthalate] results in decreased expression of STAR mRNA (PMID 31015488)
- [monoethyl phthalate co-treated with mono-(2-ethylhexyl)phthalate co-treated with monobutyl phthalate co-treated with monoisononylphthalate co-treated with mono-isobutyl phthalate co-treated with the compound] results in increased expression of STAR mRNA (PMID 39150890)
- [monoethyl phthalate co-treated with mono-(2-ethylhexyl)phthalate co-treated with mono-isobutyl phthalate co-treated with monoisononylphthalate co-treated with the compound] results in increased expression of STAR mRNA (PMID 31884101)
- [monoethyl phthalate co-treated with mono-(2-ethylhexyl)phthalate co-treated with monobutyl phthalate co-treated with monoisononylphthalate co-treated with mono-isobutyl phthalate co-treated with the compound] affects the expression of STXBP6 mRNA (PMID 39752319)
- [monoethyl phthalate co-treated with mono-(2-ethylhexyl)phthalate co-treated with monobutyl phthalate co-treated with monoisononylphthalate co-treated with mono-isobutyl phthalate co-treated with the compound] affects the expression of SULF2 mRNA (PMID 39752319)
- [monoethyl phthalate co-treated with mono-(2-ethylhexyl)phthalate co-treated with monobutyl phthalate co-treated with monoisononylphthalate co-treated with mono-isobutyl phthalate co-treated with the compound] affects the expression of SYBU mRNA (PMID 39752319)
- [monoethyl phthalate co-treated with mono-(2-ethylhexyl)phthalate co-treated with monobutyl phthalate co-treated with monoisononylphthalate co-treated with mono-isobutyl phthalate co-treated with the compound] affects the expression of TAC2 mRNA (PMID 39752319)
- [monoethyl phthalate co-treated with mono-(2-ethylhexyl)phthalate co-treated with monobutyl phthalate co-treated with monoisononylphthalate co-treated with mono-isobutyl phthalate co-treated with the compound] affects the expression of TACC3 mRNA (PMID 39752319)
- [monoethyl phthalate co-treated with mono-(2-ethylhexyl)phthalate co-treated with monobutyl phthalate co-treated with monoisononylphthalate co-treated with mono-isobutyl phthalate co-treated with the compound] affects the expression of TAFA4 mRNA (PMID 39752319)
- [monoethyl phthalate co-treated with mono-(2-ethylhexyl)phthalate co-treated with monobutyl phthalate co-treated with monoisononylphthalate co-treated with mono-isobutyl phthalate co-treated with the compound] affects the expression of TEDC1 mRNA (PMID 39752319)
- [monoethyl phthalate co-treated with mono-(2-ethylhexyl)phthalate co-treated with monobutyl phthalate co-treated with monoisononylphthalate co-treated with mono-isobutyl phthalate co-treated with the compound] affects the expression of THRB mRNA (PMID 39752319)
- [monoethyl phthalate co-treated with mono-(2-ethylhexyl)phthalate co-treated with monobutyl phthalate co-treated with monoisononylphthalate co-treated with mono-isobutyl phthalate co-treated with the compound] affects the expression of TMED5 mRNA (PMID 39752319)
- [monoethyl phthalate co-treated with mono-(2-ethylhexyl)phthalate co-treated with monobutyl phthalate co-treated with monoisononylphthalate co-treated with mono-isobutyl phthalate co-treated with the compound] affects the expression of TMEM171 mRNA (PMID 39752319)
- [monoethyl phthalate co-treated with mono-(2-ethylhexyl)phthalate co-treated with monobutyl phthalate co-treated with monoisononylphthalate co-treated with mono-isobutyl phthalate co-treated with the compound] affects the expression of TMEM212 mRNA (PMID 39752319)
- [monoethyl phthalate co-treated with mono-(2-ethylhexyl)phthalate co-treated with monobutyl phthalate co-treated with monoisononylphthalate co-treated with mono-isobutyl phthalate co-treated with the compound] affects the expression of TNFRSF9 mRNA (PMID 39752319)
- [monoethyl phthalate co-treated with mono-(2-ethylhexyl)phthalate co-treated with monobutyl phthalate co-treated with monoisononylphthalate co-treated with mono-isobutyl phthalate co-treated with the compound] affects the expression of TNIK mRNA (PMID 39752319)
- [monoethyl phthalate co-treated with mono-(2-ethylhexyl)phthalate co-treated with monobutyl phthalate co-treated with monoisononylphthalate co-treated with mono-isobutyl phthalate co-treated with the compound] affects the expression of TNS3 mRNA (PMID 39752319)
- [monoethyl phthalate co-treated with mono-(2-ethylhexyl)phthalate co-treated with monobutyl phthalate co-treated with monoisononylphthalate co-treated with mono-isobutyl phthalate co-treated with the compound] affects the expression of TPST2 mRNA (PMID 39752319)
- [monoethyl phthalate co-treated with mono-(2-ethylhexyl)phthalate co-treated with monobutyl phthalate co-treated with monoisononylphthalate co-treated with mono-isobutyl phthalate co-treated with the compound] affects the expression of TPX2 mRNA (PMID 39752319)
- [monoethyl phthalate co-treated with mono-(2-ethylhexyl)phthalate co-treated with monobutyl phthalate co-treated with monoisononylphthalate co-treated with mono-isobutyl phthalate co-treated with the compound] affects the expression of TROAP mRNA (PMID 39752319)
- [monoethyl phthalate co-treated with mono-(2-ethylhexyl)phthalate co-treated with monobutyl phthalate co-treated with monoisononylphthalate co-treated with mono-isobutyl phthalate co-treated with the compound] affects the expression of TSPAN18 mRNA (PMID 39752319)
- [monoethyl phthalate co-treated with mono-(2-ethylhexyl)phthalate co-treated with monobutyl phthalate co-treated with monoisononylphthalate co-treated with mono-isobutyl phthalate co-treated with the compound] affects the expression of TTC39B mRNA (PMID 39752319)
- [monoethyl phthalate co-treated with mono-(2-ethylhexyl)phthalate co-treated with monobutyl phthalate co-treated with monoisononylphthalate co-treated with mono-isobutyl phthalate co-treated with the compound] affects the expression of TWIST2 mRNA (PMID 39752319)
- [monoethyl phthalate co-treated with mono-(2-ethylhexyl)phthalate co-treated with monobutyl phthalate co-treated with monoisononylphthalate co-treated with mono-isobutyl phthalate co-treated with the compound] affects the expression of UBASH3B mRNA (PMID 39752319)
- [monoethyl phthalate co-treated with mono-(2-ethylhexyl)phthalate co-treated with monobutyl phthalate co-treated with monoisononylphthalate co-treated with mono-isobutyl phthalate co-treated with the compound] affects the expression of UBE2C mRNA (PMID 39752319)
- [monoethyl phthalate co-treated with mono-(2-ethylhexyl)phthalate co-treated with monobutyl phthalate co-treated with monoisononylphthalate co-treated with mono-isobutyl phthalate co-treated with the compound] affects the expression of UBE2I mRNA (PMID 39752319)
- [monoethyl phthalate co-treated with mono-(2-ethylhexyl)phthalate co-treated with monobutyl phthalate co-treated with monoisononylphthalate co-treated with mono-isobutyl phthalate co-treated with the compound] affects the expression of UBE2J1 mRNA (PMID 39752319)
- [monoethyl phthalate co-treated with mono-(2-ethylhexyl)phthalate co-treated with monobutyl phthalate co-treated with monoisononylphthalate co-treated with mono-isobutyl phthalate co-treated with the compound] affects the expression of VEGFA mRNA (PMID 39752319)
- [monoethyl phthalate co-treated with mono-(2-ethylhexyl)phthalate co-treated with monobutyl phthalate co-treated with monoisononylphthalate co-treated with mono-isobutyl phthalate co-treated with the compound] affects the expression of WNT10B mRNA (PMID 39752319)
- [monoethyl phthalate co-treated with mono-(2-ethylhexyl)phthalate co-treated with monobutyl phthalate co-treated with monoisononylphthalate co-treated with mono-isobutyl phthalate co-treated with the compound] affects the expression of WNT4 mRNA (PMID 39752319)
- [monoethyl phthalate co-treated with mono-(2-ethylhexyl)phthalate co-treated with monobutyl phthalate co-treated with monoisononylphthalate co-treated with mono-isobutyl phthalate co-treated with the compound] affects the expression of WNT5A mRNA (PMID 39752319)
- [monoethyl phthalate co-treated with mono-(2-ethylhexyl)phthalate co-treated with monobutyl phthalate co-treated with monoisononylphthalate co-treated with mono-isobutyl phthalate co-treated with the compound] affects the expression of YBX1 mRNA (PMID 39752319)
- [monoethyl phthalate co-treated with mono-(2-ethylhexyl)phthalate co-treated with monobutyl phthalate co-treated with monoisononylphthalate co-treated with mono-isobutyl phthalate co-treated with the compound] affects the expression of ZC3H12C mRNA (PMID 39752319)
- [monoethyl phthalate co-treated with mono-(2-ethylhexyl)phthalate co-treated with monobutyl phthalate co-treated with monoisononylphthalate co-treated with mono-isobutyl phthalate co-treated with the compound] affects the expression of ZFP277 mRNA (PMID 39752319)
- [monoethyl phthalate co-treated with mono-(2-ethylhexyl)phthalate co-treated with monobutyl phthalate co-treated with monoisononylphthalate co-treated with mono-isobutyl phthalate co-treated with the compound] affects the expression of ZFP322A mRNA (PMID 39752319)
- [monoethyl phthalate co-treated with mono-(2-ethylhexyl)phthalate co-treated with monobutyl phthalate co-treated with monoisononylphthalate co-treated with mono-isobutyl phthalate co-treated with the compound] affects the expression of ZFP36 mRNA (PMID 39752319)
- [monoethyl phthalate co-treated with mono-(2-ethylhexyl)phthalate co-treated with monobutyl phthalate co-treated with monoisononylphthalate co-treated with mono-isobutyl phthalate co-treated with the compound] affects the expression of ZPLD1 mRNA (PMID 39752319)

Effects on cell and tissue processes:
- [monoethyl phthalate co-treated with mono-(2-ethylhexyl)phthalate co-treated with mono-isobutyl phthalate co-treated with monoisononylphthalate co-treated with the compound] results in increased androstenedione secretion, in Ovarian Follicle (PMID 31884101)
- [[monoethyl phthalate co-treated with mono-(2-ethylhexyl)phthalate co-treated with mono-isobutyl phthalate co-treated with monoisononylphthalate co-treated with the compound] results in increased androstenedione secretion] which results in increased secretion of Androstenedione, in Ovarian Follicle (PMID 31884101)
- [monoethyl phthalate co-treated with mono-(2-ethylhexyl)phthalate co-treated with mono-isobutyl phthalate co-treated with monoisononylphthalate co-treated with the compound] results in decreased antral ovarian follicle growth, in Ovarian Follicle (PMID 31884101)
- [monoethyl phthalate co-treated with mono-(2-ethylhexyl)phthalate co-treated with mono-isobutyl phthalate co-treated with monoisononylphthalate co-treated with the compound] results in increased dehydroepiandrosterone secretion, in Ovarian Follicle (PMID 31884101)
- [[monoethyl phthalate co-treated with mono-(2-ethylhexyl)phthalate co-treated with mono-isobutyl phthalate co-treated with monoisononylphthalate co-treated with the compound] results in increased dehydroepiandrosterone secretion] which results in increased secretion of Dehydroepiandrosterone, in Ovarian Follicle (PMID 31884101)
- [monoethyl phthalate co-treated with mono-(2-ethylhexyl)phthalate co-treated with mono-isobutyl phthalate co-treated with monoisononylphthalate co-treated with the compound] results in increased estradiol secretion, in Ovarian Follicle (PMID 31884101)
- [[monoethyl phthalate co-treated with mono-(2-ethylhexyl)phthalate co-treated with mono-isobutyl phthalate co-treated with monoisononylphthalate co-treated with the compound] results in increased estradiol secretion] which results in increased secretion of Estradiol, in Ovarian Follicle (PMID 31884101)
- [monoethyl phthalate co-treated with mono-(2-ethylhexyl)phthalate co-treated with monobutyl phthalate co-treated with monoisononylphthalate co-treated with mono-isobutyl phthalate co-treated with the compound] affects granulosa cell differentiation, in Granulosa Cells (PMID 39752319)
- [monobutyl phthalate co-treated with the compound co-treated with mono-(2-ethylhexyl)phthalate co-treated with monoisononylphthalate] results in increased negative regulation of ovarian follicle development, in Ovary, Ovarian Follicle (PMID 31015488)
- [monobutyl phthalate co-treated with the compound co-treated with mono-(2-ethylhexyl)phthalate co-treated with monoisononylphthalate] results in increased positive regulation of estradiol secretion, in Blood, Serum (PMID 31015488)
- [monobutyl phthalate co-treated with the compound co-treated with mono-(2-ethylhexyl)phthalate co-treated with monoisononylphthalate] results in increased positive regulation of luteinizing hormone secretion, in Blood, Serum (PMID 31015488)
- [monobutyl phthalate co-treated with the compound co-treated with mono-(2-ethylhexyl)phthalate co-treated with monoisononylphthalate] results in increased positive regulation of testosterone secretion, in Blood, Serum (PMID 31015488)
- [monoethyl phthalate co-treated with mono-(2-ethylhexyl)phthalate co-treated with mono-isobutyl phthalate co-treated with monoisononylphthalate co-treated with the compound] results in increased progesterone secretion, in Ovarian Follicle (PMID 31884101)
- [[monoethyl phthalate co-treated with mono-(2-ethylhexyl)phthalate co-treated with mono-isobutyl phthalate co-treated with monoisononylphthalate co-treated with the compound] results in increased progesterone secretion] which results in increased secretion of Progesterone, in Ovarian Follicle (PMID 31884101)
- [monobutyl phthalate co-treated with the compound co-treated with mono-(2-ethylhexyl)phthalate co-treated with monoisononylphthalate] affects regulation of steroid biosynthetic process, in Gonads, Testis, Ovary (PMID 31015488)
- [monobutyl phthalate co-treated with the compound co-treated with mono-(2-ethylhexyl)phthalate co-treated with monoisononylphthalate] results in increased reproductive senescence, in Ovary (PMID 31015488)
- [monobutyl phthalate co-treated with the compound co-treated with mono-(2-ethylhexyl)phthalate co-treated with monoisononylphthalate] results in decreased seminiferous tubule development, in Gonads, Testis, Seminiferous Tubules (PMID 31015488)
- [monoethyl phthalate co-treated with mono-(2-ethylhexyl)phthalate co-treated with mono-isobutyl phthalate co-treated with monoisononylphthalate co-treated with the compound] affects steroid hormone secretion, in Ovarian Follicle (PMID 31884101)
- [[monoethyl phthalate co-treated with mono-(2-ethylhexyl)phthalate co-treated with mono-isobutyl phthalate co-treated with monoisononylphthalate co-treated with the compound] affects steroid hormone secretion] which results in increased secretion of Androstenedione, in Ovarian Follicle (PMID 31884101)
- [[monoethyl phthalate co-treated with mono-(2-ethylhexyl)phthalate co-treated with mono-isobutyl phthalate co-treated with monoisononylphthalate co-treated with the compound] affects steroid hormone secretion] which results in increased secretion of Dehydroepiandrosterone, in Ovarian Follicle (PMID 31884101)
- [[monoethyl phthalate co-treated with mono-(2-ethylhexyl)phthalate co-treated with mono-isobutyl phthalate co-treated with monoisononylphthalate co-treated with the compound] affects steroid hormone secretion] which results in increased secretion of Estradiol, in Ovarian Follicle (PMID 31884101)
- [[monoethyl phthalate co-treated with mono-(2-ethylhexyl)phthalate co-treated with mono-isobutyl phthalate co-treated with monoisononylphthalate co-treated with the compound] affects steroid hormone secretion] which results in increased secretion of Pregnenolone, in Ovarian Follicle (PMID 31884101)
- [[monoethyl phthalate co-treated with mono-(2-ethylhexyl)phthalate co-treated with mono-isobutyl phthalate co-treated with monoisononylphthalate co-treated with the compound] affects steroid hormone secretion] which results in increased secretion of Progesterone, in Ovarian Follicle (PMID 31884101)
- [[monoethyl phthalate co-treated with mono-(2-ethylhexyl)phthalate co-treated with mono-isobutyl phthalate co-treated with monoisononylphthalate co-treated with the compound] affects steroid hormone secretion] which results in increased secretion of Testosterone, in Ovarian Follicle (PMID 31884101)
- [monoethyl phthalate co-treated with mono-(2-ethylhexyl)phthalate co-treated with mono-isobutyl phthalate co-treated with monoisononylphthalate co-treated with the compound] results in increased testosterone secretion, in Ovarian Follicle (PMID 31884101)
- [[monoethyl phthalate co-treated with mono-(2-ethylhexyl)phthalate co-treated with mono-isobutyl phthalate co-treated with monoisononylphthalate co-treated with the compound] results in increased testosterone secretion] which results in increased secretion of Testosterone, in Ovarian Follicle (PMID 31884101)

Compound: mono-benzyl phthalate (MeSH C103325)
